Notch-Deficient Skin Induces a Lethal Systemic B-Lymphoproliferative Disorder by Secreting TSLP, a Sentinel for Epidermal Integrity
Notch-Deficient Skin Induces a Lethal Systemic B-Lymphoproliferative Disorder by Secreting TSLP, a Sentinel for Epidermal Integrity. Shadmehr Demehri, et al. PLoS Biol. 2008 May;6(5):e123. PMC2430908, F8

RBP-j-dependent and independent Notch signaling is required for proper epidermal differentiation and lipid biogenesis in the skin to form a competent barrier. The RBP-j-independent signals may be non-cell autonomous. Embryonic loss of Notch signaling leads to aberrant epidermal differentiation/lipid biogenesis and, therefore, the defective barrier formation. In response, TSLP is released by keratinocytes that fail to differentiate, triggering a systemic B-LPD in newborns that results in neonatal lethality at the highest level.

Text mining of the figure suggests these Homo sapiens genes: RBPJ, TSLP, PREB
Text mining of the figure suggests these Mus musculus genes: Rbpj, Tslp, Preb
